Cellulose degradation in Aspergillus fumigatus (strain CBS 144.89 / FGSC A1163 / CEA10) (Neosartorya fumigata)

Class: Glycan metabolism

Member: Probable beta-glucosidase A, gene bglA, UniProt B0XPE1, EC 3.2.1.21
  Hydrolysis of terminal, non-reducing beta-D-glucosyl residues with release of beta-D-glucose.
  Location: Secreted
Member: Probable beta-glucosidase E, gene bglE, UniProt B0YD91, EC 3.2.1.21
  Hydrolysis of terminal, non-reducing beta-D-glucosyl residues with release of beta-D-glucose.
  Location: Cell membrane; Single-pass type II membrane protein
Member: Probable beta-glucosidase F, gene bglF, UniProt B0Y7Q8, EC 3.2.1.21
  Hydrolysis of terminal, non-reducing beta-D-glucosyl residues with release of beta-D-glucose.
  Location: Secreted
  Function: Beta-glucosidases are one of a number of cellulolytic enzymes involved in the degradation of cellulosic biomass. Catalyzes the last step releasing glucose from the inhibitory cellobiose (By similarity).
Member: Probable beta-glucosidase H, gene bglH, UniProt B0XM94, EC 3.2.1.21
  Hydrolysis of terminal, non-reducing beta-D-glucosyl residues with release of beta-D-glucose.
  Location: Secreted
  Function: Beta-glucosidases are one of a number of cellulolytic enzymes involved in the degradation of cellulosic biomass. Catalyzes the last step releasing glucose from the inhibitory cellobiose (By similarity).
Member: Probable beta-glucosidase I, gene bglI, UniProt B0Y3M6, EC 3.2.1.21
  Hydrolysis of terminal, non-reducing beta-D-glucosyl residues with release of beta-D-glucose.
  Location: Secreted
Member: Probable beta-glucosidase J, gene bglJ, UniProt B0Y8M8, EC 3.2.1.21
  Hydrolysis of terminal, non-reducing beta-D-glucosyl residues with release of beta-D-glucose.
  Location: Secreted
Member: Probable beta-glucosidase K, gene bglK, UniProt B0YBJ3, EC 3.2.1.21
  Hydrolysis of terminal, non-reducing beta-D-glucosyl residues with release of beta-D-glucose.
  Location: Secreted
Member: Probable beta-glucosidase L, gene bglL, UniProt B0YB65, EC 3.2.1.21
  Hydrolysis of terminal, non-reducing beta-D-glucosyl residues with release of beta-D-glucose.
  Location: Secreted
Member: Probable beta-glucosidase M, gene bglM, UniProt B0XPB8, EC 3.2.1.21
  Hydrolysis of terminal, non-reducing beta-D-glucosyl residues with release of beta-D-glucose.
  Location: Secreted
  Function: Beta-glucosidases are one of a number of cellulolytic enzymes involved in the degradation of cellulosic biomass. Catalyzes the last step releasing glucose from the inhibitory cellobiose (By similarity).
Member: Probable beta-glucosidase btgE, gene btgE, UniProt B0Y9Q9, EC 3.2.1.21
  Hydrolysis of terminal, non-reducing beta-D-glucosyl residues with release of beta-D-glucose.
  Location: Secreted, cell wall
  Function: Beta-glucosidases are one of a number of cellulolytic enzymes involved in the degradation of cellulosic biomass. Catalyzes the last step releasing glucose from the inhibitory cellobiose (By similarity).
